Data on one enzyme class from the literature (BRENDA)
Reaction: phosphoenolpyruvate + Glycerone = pyruvate + glycerone phosphate

Natural substrates and products:
- phosphoenolpyruvate + glycerone -> pyruvate + glycerone phosphate; Escherichia coli, Escherichia coli BW25113, Escherichia coli K12 [Peiro 2019]
- phosphoenolpyruvate + glycerone -> pyruvate + glycerone phosphate (overall reaction of phosphotransferase system, involved in glycerol dissimilation of E. coli; product: enzyme II complex); Escherichia coli [Jin 1984]

Substrates and products:
- glycerone (DHA) is an unstable compound that can be interconverted into different forms when dissolved in water or autoxidized by Fenton's reaction to form glycolate, other short-chained carbohydrates, and organic acids upon incubation. NMR analysis of DHA stability at 37°C; Escherichia coli, Escherichia coli BW25113, Escherichia coli K12 [Peiro 2019]
- phosphoenolpyruvate + glycerone -> pyruvate + glycerone phosphate (glycerone is dihydroxyacetone); Escherichia coli, Escherichia coli BW25113, Escherichia coli K12 [Peiro 2019]
- phosphoenolpyruvate + histidine-containing protein -> pyruvate + phosphohistidinoprotein (enzyme I); Escherichia coli, Escherichia coli ECL1 [Jin 1984]
- phosphohistidinoprotein + D-fructose -> histidine-containing protein + ? (enzyme II complex); Escherichia coli [Jin 1984]
- phosphohistidinoprotein + D-galactitol -> histidine-containing protein + D-galactitol phosphate (enzyme II complex); Escherichia coli, Escherichia coli ECL1 [Jin 1984]
- phosphohistidinoprotein + D-glucitol -> histidine-containing protein + D-glucitol phosphate (enzyme II complex); Escherichia coli, Escherichia coli ECL1 [Jin 1984]
- phosphohistidinoprotein + D-glucose -> histidine-containing protein + D-glucose phosphate (enzyme II complex); Escherichia coli [Jin 1984]
- phosphohistidinoprotein + D-mannitol -> histidine-containing protein + D-mannitol phosphate (enzyme II complex); Escherichia coli, Escherichia coli ECL1 [Jin 1984]
- phosphohistidinoprotein + D-mannose -> histidine-containing protein + D-mannose phosphate (enzyme II complex); Escherichia coli [Jin 1984]
- phosphohistidinoprotein + dihydroxyacetone -> histidine-containing protein + dihydroxyacetone phosphate (enzyme II complex); Escherichia coli [Jin 1984]
- phosphohistidinoprotein + glycerone -> histidine-containing protein + glycerone phosphate (i.e. dihydroxyacetone, enzyme II complex); Escherichia coli, Escherichia coli ECL1 [Jin 1984]
- phosphohistidinoprotein + N-acetyl-D-glucosamine -> histidine-containing protein + N-acetyl-D-glucosamine phosphate (enzyme II complex); Escherichia coli [Jin 1984]

KM:
- 30°C, enzyme II, 0.003-0.004 mM for mannitol, glucitol and galactitol depending on substrate and 0.01-0.05 mM for glucose and mannose depending on substrate; Escherichia coli [Jin 1984]
- 0.006 mM for Glycerone (below, pH and temperature not specified in the publication); Escherichia coli [Peiro 2019]
- 0.1 mM for dihydroxyacetone (30°C, enzyme II); Escherichia coli [Jin 1984]

kcat:
- 4.8 s-1 for Glycerone (below, pH and temperature not specified in the publication); Escherichia coli [Peiro 2019]

kcat/KM:
- 800 mM-1 s-1 for Glycerone (below, pH and temperature not specified in the publication); Escherichia coli [Peiro 2019]

Function:
- malfunction (dhaK transposon insertion prevents the growth of Escherichia coli on DHA indicates that DhaKLM reaction is important. Inactivation of dhaKLM is not lethal. Overexpression of the GLD and FSA pathways leads to optimal growth on DHA); Escherichia coli [Peiro 2019]
- metabolism (Escherichia coli can metabolize DHA aerobically through at least three different metabolic pathways: (i) the dihydroxyacetone kinase (DAK) pathway, (ii) the glycerol (GLD) pathway, and (iii) the fructose-6-phosphate (FSA) pathway. The DAK pathway is named after dihydroxyacetone (DHA) kinase, encoded by the dhaKLM operon. This operon is controlled by DhaR, a transcription factor activated by DHA. DhaKLM is composed of three subunits (DhaK, DhaL, and DhaM) and phosphorylates DHA to dihydroxyacetone phosphate (DHAP), an intermediate in the glycolytic pathway. This kinase resembles a phosphotransferase system (PTS) that uses phosphoenolpyruvate (PEP) as a phosphoryl donor. Experimental and simulated fluxes through DHA metabolism of Escherichia coli, analysis of the metabolic regulation and function of DHA, overview. The DAK pathway is central but not essential for DHA metabolism. The GLD and FSA pathways are functionally involved in DHA metabolism); Escherichia coli [Peiro 2019]
- physiological function (Escherichia coli can metabolize DHA aerobically through at least three different metabolic pathways: (i) the dihydroxyacetone kinase (DAK) pathway, (ii) the glycerol (GLD) pathway, and (iii) the fructose-6-phosphate (FSA) pathway. The DAK pathway is named after dihydroxyacetone (DHA) kinase, encoded by the dhaKLM operon. This operon is controlled by DhaR, a transcription factor activated by DHA. DhaKLM is composed of three subunits (DhaK, DhaL, and DhaM) and phosphorylates DHA to dihydroxyacetone phosphate (DHAP), an intermediate in the glycolytic pathway); Escherichia coli [Peiro 2019]

Localisation:
- cytoplasm (enzyme I); Escherichia coli [Jin 1984]
- membrane (enzyme II complex); Escherichia coli [Jin 1984]

Source tissue:
- under aerobic conditions, Escherichia coli growth on dihydroxyacetone (DHA) is far from optimal and is hindered by chemical, hierarchical, and possibly allosteric constraints. Optimal growth on DHA can be restored by releasing the hierarchical constraint. Escherichia coli growth on DHA is robust but suboptimal; Escherichia coli [Peiro 2019]

Variants:
- construction of a DHALKM deletion mutant strain, analysis of the change in gene expression in DHA metabolism of the wild-type strain and DELTAdhaKLM strain cultured on modified M9-DHA medium, overview. Optimal growth on DHA can be achieved by releasing hierarchical constraints on DHA metabolism, opening additional routes for its assimilation; Escherichia coli [Peiro 2019]

Subunits:
- the enzyme consists of subunits dhaL, dhaK, and dhaM; Escherichia coli [Peiro 2019]

Enzyme: EC 2.7.1.121: phosphoenolpyruvate-glycerone phosphotransferase.
Class: Transferases > Transferring phosphorus-containing groups > Phosphotransferases with an alcohol group as acceptor
Synonyms: phosphotransferase, phosphohistidinoprotein-dihydroxyacetone
BRENDA pathways: degradation of sugar alcohols
KEGG pathways: Glycerolipid metabolism
MetaCyc pathways: glycerol degradation V
Protein:
- wild-type; Escherichia coli, Escherichia coli ECL1 [Jin 1984]
- dhaL (P76014), dhaK (P76015), dhaM (P37349) (subunits dhaL, dhaK, and dhaM); Escherichia coli, Escherichia coli BW25113, Escherichia coli K12 [Peiro 2019]
Names used:
- DhaKLM; Escherichia coli [Peiro 2019]
- PEP-dependent dihydroxyacetone kinase (UniProt); Escherichia coli [Peiro 2019]

References:
[Jin 1984] Jin, R.Z.; Lin, E.C.C. An inducible phosphoenolpyruvate: dihydroxyacetone phosphotransferase system in Escherichia coli (1984), J. Gen. Microbiol., 130, 83-88.
[Peiro 2019] Peiro, C.; Millard, P.; de Simone, A.; Cahoreau, E.; Peyriga, L.; Enjalbert, B.; Heux, S. Chemical and metabolic controls on dihydroxyacetone metabolism lead to suboptimal growth of Escherichia coli (2019), Appl. Environ. Microbiol., 85, e00768-19 .